Level of organisation: Cellular
Cell type: gonadtroph
Organ: hypothalamus
Component: process hormone secretion (GO:0046879), object Gonadotropin Releasing Hormone (D007987), action decreased
Upstream events: Decreased, release of kisspeptin from anteroventral periventricular nucleus (AVPV) neurons
Downstream events: Decreased, LH Surge; Decreased, Gonadotropins
Taxa (evidence): mammals, Invertebrates, fish, Aves
Life stages: All life stages
Sex: Unspecific

Name: Decreased, GnRH pulsatility/release
Key event 530, AOP-Wiki

Part of:
- Xenobiotic Inhibition of Dopamine-beta-Hydroxylase and subsequent reduced fecundity (AOP 73, as key event)
- Alpha-noradrenergic antagonism leads to reduced fecundity via delayed ovulation (AOP 126, as key event)
- Decreased, GnRH pulsatility/release leading to estradiol availability, increased via impaired ovulation (AOP 566, as key event)
- Activation, estrogen receptor alpha leads to prolonged estrus cycle via decreased kisspeptin release (AOP 609, as key event)

How it works:
Biological state
At puberty, release of GnRH (gonadotropin releasing hormone) by specific brain areas stimulates the pituitary release of luteinising hormone (LH) and follicle stimulating hormone (FSH) that in turn stimulates gonads (ovary and testes) to release sex hormones (androgens, estrogens, progesterone). This is called hypothalamus pituitary gonads (HPG) axis (Fig. 1).
Figure 1. Regulation of reproductive function by the hypothalamus- pituitary-gonadal (HPG) axis. Arrows with solid and broken lines indicate stimulatory and suppressive effects, respectively. ARC, arcuate nucleus; AVPV, anteroventral periventricular nucleus; FSH, follicle-stimulating hormone; GnRH, gonadotropin- releasing hormone; LH, luteinizing hormone; POA, preoptic area (from Matsuda F. et al., 2019)
The master position of GnRH neurons in the hierarchy of signals controlling the gonadotropic axis makes it the final target of a large number of regulators of central (e.g., glutamate, g-amino-butyric acid, neuropeptide Y, noradrenaline) and peripheral (e.g., gonadal steroids, metabolic hormones) origin (Tovar et al., 2006) (Fig. 2).
Figure 2. Mechanisms regulating POA/AVPV kisspeptin neurons, ARC kisspeptin neurons and GnRH neurons. Arrows with solid and broken lines indicate stimulatory and suppressive effects, respectively. ARC, arcuate nucleus; AVP, argi- nine vasopressin; AVPV, anteroventral periventricular nucleus; ERα, estrogen receptor alpha; GABA, γ-aminobutyric acid; GnRH, gonadotropin- releasing hormone; POA, preoptic area; VIP, vasoactive intestinal polypeptide from Matsuda F. et al., 2019. J. Obstet. Gynaecol. Res. Vol. 45, No. 12: 2318–2329, doi:10.1111/JOG.14124.
A key role is played, for example, by estrogens which, however, do not act directly on the GnRH neurons (which do not express E2 receptors), but by modulating the kisspeptin neurons (see also KE:968 in AOP-Wiki).
Kisspeptin ESR1- expressing neurons innervating GnRH neurons are located primarily in the median preoptic nucleus, anteroventral preoptic area (AVPV) and preoptic periventricular nucleus (PeN), 3 contiguous brain regions termed the rostral periventricular area of the third ventricle (RP3V) (see also Fig. 3).
Schematic representation of a parasagittal section of the macaque and human hypothalamus. The arcuate nucleus may be referred to as the infundibular nucleus in the human. The anteroventral nucleus in the preoptic area and the arcuate nucleus in the more caudal medio basal hypothalamus are highlighted in magenta. Redrawn from Yen, 2004 with permission. From Plant, 2012.
Right: Classical model of the hypothalamic control of LH secretion during the ovarian cycle of the rat overlayed on a schematic representation of a parasagittal section of the rat hypothalamus (MBH). The preovulatory LH surge, on the other hand is triggered by a daily circadian signal that originates within the preoptic area, and which is relayed to the GnRH neuronal network only when gated by preovulatory levels of estradiol by the so-called positive feedback action of this steroid. This ensemble of ESR1 neurons innervating the GnRH neuron and their associated glia and afferent inputs is considered here to represent the GnRH surge generator. From Plant, 2012.
The activation of ERα in kisspeptin neurons is an obligatory step in the neural mechanisms mediating release of E2-induced GnRH and LH surges (DuBois et al., 2015). It has been demonstrated that ERα in kisspeptin neurons is required for the positive, but not negative feedback actions of E2 on GnRH/LH secretion in adult female mice (Dubois et al., 2015).
Actually, GnRH neurons do not reside within a discrete brain region but form a dispersed longitudinal array of cells within the medial septum, preoptic area, and hypothalamus. Species differences exist in the caudal limits of this continuum, as most GnRH cells are found in the preoptic area of sheep and rats, but significant numbers exist within the basal hypothalamus of primates. However, retrograde labelling studies have now shown that GnRH neurons throughout this continuum project to the median eminence in rats, sheep, and monkeys (Herbison, 1998).
Biological compartment
GnRH is produced in hypothalamus and released in hypophyseal portal blood system.
General role in biology
The secretion of GnRH triggers sexual maturation, or puberty. GnRH is released in a pulsatile manner into the hypophyseal portal blood system. In the anterior pituitary, GnRH binds to its receptor expressed by gonadotropic cells and induces the release of the two gonadotropins, LH and FSH (Franssen et al., 2021).
There is remarkable consistency across mammals in the pattern of pulsatile secretion with one pulse generated per hour during the follicular/diestrous phase of the cycle and a slower rate of one pulse every 3–4 h following ovulation in the estrous/luteal phase (Herbison, 2018). The only other major change that occurs during the cycle is the occurrence of an abrupt and massive outpouring of GnRH that generates the preovulatory GnRH/LH surge in all spontaneously ovulating mammals (Karsch, et al., 1997, Plant 2012).
Thus, the brain and pituitary produce an on-going pulsatile pattern of gonadotropin secretion that slows on estrous to allow appropriate follicular development and a surge pattern of secretion at mid-cycle to initiate ovulation.
Studies undertaken in rodents suggest that <100 GnRH neurons are sufficient for pulsatile LH secretion and that the most caudally positioned GnRH neuron cell bodies might be preferentially involved in pulse generation (in Herbison, 2016).
Fluctuations in this pattern of GnRH release, combined with alterations in the secretory capacity of the pituitary gonadotrophs, generate the marked changes in LH secretion profile observed over the course of the ovarian cycle (Herbison, 1998; Goodman, 1994).
Low levels of estradiol (E2) inhibit GnRH expression and secretion. In ovariectomized animals, GnRH expression and secretion increase.
In primate (non-human) and mouse both the duration and amplitude of the circulating estradiol signal are critical for the generation of the normal LH surge.

How it is measured or detected:
- selective visualization of GnRH neurons with β-galactosidase (Skinner et al., 1999)
- detect living cells tagged with green fluorescent protein (GFP) (Spergel et al., 1999; Kato et al., 2003) or calcium sensors in acute brain-slice preparations (Jasoni et al., 2007).
- sampling of portal blood on a minute-by-minute basis (Evans, 1995).
- microdialysis in rat (Sisk, et al., 2001).
- Immunohistochemistry
- ultra-performance liquid chromatography–tandem mass spectrometry (UPLC–MS/MS)
- in situ hybridization was performed to examine total GnRH mRNA and the primary GnRH heterogeneous nuclear RNA transcript.
- GnRH immunoreactivity and total peptide levels were measured in hypothalamic tissue
- In vitro: commercial RIA kit, sensitivity of the assay was 1 pg/tube.
- Hypothalamic explants
Other
The development of GnRH-secreting neurons from human pluripotent stem cell (hPSC) could be relevant in the future, but these new cells require characterization of their pulsatile secretory properties (Lund et al., 2016 and Lund et al., 2020).

Taxonomic applicability:
Biological domains of applicability
Endocrine systems with respect to HPG axis, hormone structure, receptors, synthesis pathways, hormonal axes and degradation pathways are well conserved across vertebrate taxa.
Life Stage: Adult, reproductively mature and juveniles.
Sex: Applies to both males and females.
Taxonomic: Primarily studied in laboratory rodents and humans. Plausible for most mammals due to conserved hormone pathways regulating hypothalamus-pituitary-gonadal axis processes. GnRH widespread among vertebrates, including amphibians, reptiles, birds, and mammals (Duan and Allard 2020).

References:
Duan C, Allard J. 2020. Gonadotropin-releasing hormone neuron development in vertebrates. General and Comparative Endocrinology. 292: 113465
Dubois SL, Acosta-Martínez M, DeJoseph MR, Wolfe A, Radovick S, Boehm U, Urban JH and Levine JE, 2015. Positive, but not negative feedback actions of estradiol in adult female mice require estrogen receptor α in kisspeptin neurons. Endocrinology, 156:1111-1120. doi: 10.1210/en.2014-1851
Evans NP, McNeilly JR and Webb R, 1995. Effects of indirect selection for pituitary responsiveness to gonadotropin-releasing hormone on the storage and release of luteinizing hormone and follicle-stimulating hormone in prepubertal male lambs. Biol Reprod, 53:237-243. doi: 10.1095/biolreprod53.2.237
Franssen D, Svingen T, Lopez Rodriguez D, Van Duursen M, Boberg J and Parent AS, 2022. A Putative Adverse Outcome Pathway Network for Disrupted Female Pubertal Onset to Improve Testing and Regulation of Endocrine Disrupting Chemicals. Neuroendocrinology, 112:101-114. doi: 10.1159/000515478
Goodman RL (Knobil E NJe), 1994. The neuroendocrine control of the ovine estrous cycle. New York, Raven Press. 659–709 pp.
Herbison AE, 1998. Multimodal influence of estrogen upon gonadotropin-releasing hormone neurons. Endocr Rev, 19:302-330. doi: 10.1210/edrv.19.3.0332
Herbison AE, 2016. Control of puberty onset and fertility by gonadotropin-releasing hormone neurons. Nat Rev Endocrinol, 12:452-466. doi: 10.1038/nrendo.2016.70
Herbison AE, 2018. The Gonadotropin-Releasing Hormone Pulse Generator. Endocrinology, 159:3723-3736. doi: 10.1210/en.2018-00653
Jasoni CL, Todman MG, Strumia MM and Herbison AE, 2007. Cell type-specific expression of a genetically encoded calcium indicator reveals intrinsic calcium oscillations in adult gonadotropin-releasing hormone neurons. The Journal of neuroscience: the official journal of the Society for Neuroscience, 27:860-867. doi: 10.1523/jneurosci.3579-06.2007
Karsch FJ, Bowen JM, Caraty A, Evans NP and Moenter SM, 1997. Gonadotropin-releasing hormone requirements for ovulation. Biol Reprod, 56:303-309. doi: 10.1095/biolreprod56.2.303
Kato M, Ui-Tei K, Watanabe M and Sakuma Y, 2003. Characterization of voltage-gated calcium currents in gonadotropin-releasing hormone neurons tagged with green fluorescent protein in rats. Endocrinology, 144:5118-5125. doi: 10.1210/en.2003-0213
Lund C, Pulli K, Yellapragada V, Giacobini P, Lundin K, Vuoristo S, Tuuri T, Noisa P and Raivio T, 2016. Development of Gonadotropin-Releasing Hormone-Secreting Neurons from Human Pluripotent Stem Cells. Stem Cell Reports, 7:149-157. doi: 10.1016/j.stemcr.2016.06.007
Lund C, Yellapragada V, Vuoristo S, Balboa D, Trova S, Allet C, Eskici N, Pulli K, Giacobini P, Tuuri T and Raivio T, 2020. Characterization of the human GnRH neuron developmental transcriptome using a GNRH1-TdTomato reporter line in human pluripotent stem cells. Disease Models & Mechanisms, 13
Matsuda F, Ohkura S, Magata F, Munetomo A, Chen J, Sato M, Inoue N, Uenoyama Y and Tsukamura H, 2019. Role of kisspeptin neurons as a GnRH surge generator: Comparative aspects in rodents and non-rodent mammals. Journal of Obstetrics and Gynaecology Research, 45:2318-2329. doi: https://doi.org/10.1111/jog.14124
Plant TM, 2012. A comparison of the neuroendocrine mechanisms underlying the initiation of the preovulatory LH surge in the human, Old World monkey and rodent. Front Neuroendocrinol, 33:160-168. doi: 10.1016/j.yfrne.2012.02.002
Sisk CL, Richardson HN, Chappell PE and Levine JE, 2001. In vivo gonadotropin-releasing hormone secretion in female rats during peripubertal development and on proestrus. Endocrinology, 142:2929-2936. doi: 10.1210/endo.142.7.8239
NOTE: Italics indicate edits from John Frisch October 2025. A full list of updates can be found in the Change Log on the View History page.